2-linoleoylglycerol
Mus musculus, Comparative Toxicogenomics Database, MeSH C114955

Effects on cell and tissue processes:
- [3-(2-hydroxy-4-(1,1-dimethylheptyl)phenyl)-4-(3-hydroxypropyl)cyclohexanol affects acylglycerol metabolic process] which results in decreased abundance of 2-linoleoylglycerol, in Corpus Striatum (PMID 30542263)
- [3-(2-hydroxy-4-(1,1-dimethylheptyl)phenyl)-4-(3-hydroxypropyl)cyclohexanol affects acylglycerol metabolic process] which results in decreased abundance of 2-linoleoylglycerol, in Hippocampus (PMID 30542263)
- [3-(2-hydroxy-4-(1,1-dimethylheptyl)phenyl)-4-(3-hydroxypropyl)cyclohexanol affects acylglycerol metabolic process] which results in decreased abundance of 2-linoleoylglycerol, in Cerebellum (PMID 30542263)
- [3-(2-hydroxy-4-(1,1-dimethylheptyl)phenyl)-4-(3-hydroxypropyl)cyclohexanol affects acylglycerol metabolic process] which results in decreased abundance of 2-linoleoylglycerol, in Thalamus (PMID 30542263)
- [3-(2-hydroxy-4-(1,1-dimethylheptyl)phenyl)-4-(3-hydroxypropyl)cyclohexanol affects acylglycerol metabolic process] which results in decreased abundance of 2-linoleoylglycerol, in Cerebral Cortex (PMID 30542263)
- [3-(2-hydroxy-4-(1,1-dimethylheptyl)phenyl)-4-(3-hydroxypropyl)cyclohexanol affects acylglycerol metabolic process] which results in decreased abundance of 2-linoleoylglycerol, in Hypothalamus (PMID 30542263)
- [3-(2-hydroxy-4-(1,1-dimethylheptyl)phenyl)-4-(3-hydroxypropyl)cyclohexanol affects acylglycerol metabolic process] which results in decreased abundance of 2-linoleoylglycerol, in Mesencephalon (PMID 30542263)
- [3-(2-hydroxy-4-(1,1-dimethylheptyl)phenyl)-4-(3-hydroxypropyl)cyclohexanol affects acylglycerol metabolic process] which results in decreased abundance of 2-linoleoylglycerol, in Brain Stem (PMID 30542263)
- [Cannabidiol affects glycerol metabolic process] which results in increased abundance of 2-linoleoylglycerol, in Eye (PMID 30550613)
- [[Cannabidiol affects lipid metabolic process] which affects glycerol metabolic process] which results in increased abundance of 2-linoleoylglycerol, in Eye (PMID 30550613)
- [Cannabidiol affects lipid metabolic process] which results in increased abundance of 2-linoleoylglycerol, in Eye (PMID 30550613)
- [CNR2 protein affects lipid metabolic process] which affects the abundance of 2-linoleoylglycerol analog, in Eye (PMID 30232034)
- [Dronabinol affects lipid metabolic process] which results in decreased abundance of 2-linoleoylglycerol, in Cerebellum (PMID 29408467)
- [Dronabinol affects lipid metabolic process] which results in decreased abundance of 2-linoleoylglycerol, in Thalamus (PMID 29408467)
- [Dronabinol affects lipid metabolic process] which results in decreased abundance of 2-linoleoylglycerol, in Hypothalamus (PMID 29408467)
- [Dronabinol affects lipid metabolic process] which results in decreased abundance of 2-linoleoylglycerol, in Mesencephalon (PMID 29408467)
- [Dronabinol affects lipid metabolic process] which results in decreased abundance of 2-linoleoylglycerol, in Brain Stem (PMID 29408467)
- [[HU 308 co-treated with lipopolysaccharide, E. coli O26-B6] affects lipid metabolic process] which results in increased abundance of 2-linoleoylglycerol analog, in Eye (PMID 30232034)
